Text mining of the figure suggests these Homo sapiens genes: JAK1, TYK2, STAT2, SOCS1, PIAS1, BAX, IFIT1, TAP1, PSMB3, IRF9, IFI35, FITM2, IFITM2, IFIT3, TCPT, NEB, CAST, PSMB8

Caption: Canonical pathways generated in Ingenuity Pathway Analysis of interferon signaling pathway of DEGs in (A) T helper cells, (B) T cytotoxic cells, (C) monocytes, and (D) B lymphocytes of infected goats at 9 dpi. Genes that were upregulated are shown in red and downregulated in green. The intensity of red and green corresponds to an increase and decrease, respectively, in Log2 fold change. Genes in gray were not significantly differentially expressed and those in white are not present in the dataset but have been incorporated in the network through the relationship with other molecules by IPA. Symbol shape indicates gene function.
Paper: Contrasting Gene Expression Profiles of Monocytes and Lymphocytes From Peste-Des-Petits-Ruminants Virus Infected Goats. Sajad Ahmad Wani, et al. Front Immunol. 2019;10:1463. PMC6624447, F5
Pathway figure: Canonical pathways generated in Ingenuity Pathway Analysis of interferon signaling pathway of DEGs in (A) T helper cells, (B) T cytotoxic cells, (C) monocytes, and (D) B lymphocytes of infected goats at 9 dpi
